Left side:
- 5-hydroxymethyl-dCMP [5-hydroxymethyldeoxycytidylate(2−)]: CHEBI:57962; formula C10H14N3O8P, charge -2; SMILES Nc1nc(=O)n([C@H]2C[C@H](O)[C@@H](COP(=O)([O-])[O-])O2)cc1CO
- ATP [ATP(4−)]: CHEBI:30616; formula C10H12N5O13P3, charge -4; SMILES Nc1ncnc2c1ncn2[C@@H]1O[C@H](COP(=O)([O-])OP(=O)([O-])OP(=O)([O-])[O-])[C@@H](O)[C@H]1O
Right side:
- 5-hydroxymethyl-dCDP [2'-deoxy-5-(hydroxymethyl)cytidine 5'-diphosphate(3−)]: CHEBI:145464; formula C10H14N3O11P2, charge -3; SMILES Nc1nc(=O)n([C@H]2C[C@H](O)[C@@H](COP(=O)([O-])OP(=O)([O-])[O-])O2)cc1CO
- ADP [ADP(3−)]: CHEBI:456216; formula C10H12N5O10P2, charge -3; SMILES Nc1ncnc2c1ncn2[C@@H]1O[C@H](COP(=O)([O-])OP(=O)([O-])[O-])[C@@H](O)[C@H]1O
Reaction SMILES (left to right): NC1=NC(=O)N([C@H]2C[C@H](O)[C@@H](COP(=O)([O-])[O-])O2)C=C1CO.NC1=NC=NC2=C1N=CN2[C@@H]1O[C@H](COP(=O)([O-])OP(=O)([O-])OP(=O)([O-])[O-])[C@@H](O)[C@H]1O>>[H][C@]1(COP(=O)([O-])OP(=O)([O-])[O-])O[C@@]([H])(N2C=C(CO)C(N)=NC2=O)C[C@@H]1O.NC1=NC=NC2=C1N=CN2[C@@H]1O[C@H](COP(=O)([O-])OP(=O)([O-])[O-])[C@@H](O)[C@H]1O
Status: approved, chemically balanced.

Enzymes curated in Swiss-Prot (2 proteins, 2 organisms):
- Enterobacteria phage T4 (Bacteriophage T4): 1, Deoxynucleotide monophosphate kinase (P04531; physiological direction left-to-right; experimental; PMID:5338507, PMID:8380573)
- Escherichia phage RB69 (Bacteriophage RB69): 1, Deoxynucleotide monophosphate kinase (Q7Y4Y9; physiological direction left-to-right; by similarity)

Literature: PMID:8380573, PMID:13967158, PMID:5338507, PMID:8670851

These participants make up RHEA:62120: 5-hydroxymethyl-dCMP + ATP = 5-hydroxymethyl-dCDP + ADP
Gene Ontology function: GO:0047507 deoxynucleoside phosphate kinase activity, ATP as phosphate donor
Specific form of: a 2'-deoxyribonucleoside 5'-phosphate + ATP = a 2'-deoxyribonucleoside 5'-diphosphate + ADP (RHEA:11216)
